Equation: N(6)-[(R)-lipoyl]-L-lysyl-[protein] + 3-methyl-2-oxobutanoate + H(+) = N(6)-[(R)-S(8)-2-methylpropanoyldihydrolipoyl]-L-lysyl-[protein] + CO2
Left side:
- N(6)-[(R)-lipoyl]-L-lysyl-[protein]: GENERIC:10474; reactive part N(6)-[(R)-lipoyl]-L-lysine residue (CHEBI:83099)
- 3-methyl-2-oxobutanoate: CHEBI:11851; formula C5H7O3, charge -1; SMILES CC(C)C(=O)C(=O)[O-]
- H(+) [hydron]: CHEBI:15378; formula H, charge 1; SMILES [H+]
Right side:
- N(6)-[(R)-S(8)-2-methylpropanoyldihydrolipoyl]-L-lysyl-[protein]: GENERIC:10497; reactive part N(6)-[(R)-S(8)-2-methylpropanoyldihydrolipoyl]-L-lysine residue (CHEBI:83142)
- CO2 [carbon dioxide]: CHEBI:16526; formula CO2, charge 0; SMILES O=C=O
Reaction SMILES (left to right): *N[C@@H](CCCCNC(=O)CCCC[C@@H]1CCSS1)C(*)=O.CC(C)C(=O)C(=O)[O-].[H+]>>*N[C@@H](CCCCNC(=O)CCCC[C@@H](S)CCSC(=O)C(C)C)C(*)=O.O=C=O
Status: approved, chemically balanced.

Enzymes curated in Swiss-Prot (32 proteins, 17 organisms):
- Bos taurus (Bovine): BCKDHA (P11178; physiological direction left-to-right; experimental; PMID:283398, PMID:447664, PMID:5656388); BCKDHB (P21839; physiological direction left-to-right; experimental; PMID:283398, PMID:447664, PMID:5656388)
- Caenorhabditis elegans: bckd-1A (O45924; experimental; PMID:15340492)
- Homo sapiens (Human): BCKDHA (P12694; physiological direction left-to-right; experimental; PMID:10745006, PMID:7883996, PMID:9582350); BCKDHB (P21953; physiological direction left-to-right; experimental; PMID:10745006, PMID:9582350)
- Arabidopsis thaliana (Mouse-ear cress): At5g09300 (Q84JL2); DIN4 (Q9LDY2; physiological direction left-to-right; by similarity); At1g21400 (Q9LPL5); BCDH BETA1 (Q9SAV3; physiological direction left-to-right; by similarity)
- Bacillus subtilis (strain 168): bfmBAA (P37940; physiological direction left-to-right; curator inference; PMID:4308861); bfmBAB (P37941; physiological direction left-to-right; curator inference; PMID:4308861)
- Dictyostelium discoideum (Social amoeba): bkdA (Q54M22); bkdB (Q55FN7; physiological direction left-to-right; by similarity)
- Macaca fascicularis (Crab-eating macaque) (Cynomolgus monkey): BCKDHA (Q8HXY4; physiological direction left-to-right; by similarity)
- Mus musculus (Mouse): Bckdha (P50136; physiological direction left-to-right; by similarity); Bckdhb (Q6P3A8; physiological direction left-to-right; by similarity)
- Mycobacterium tuberculosis (strain ATCC 25618 / H37Rv): bkdB (P9WIS1; physiological direction left-to-right; curator inference; PMID:21238944); bkdA (P9WIS3; physiological direction left-to-right; curator inference; PMID:21238944)
- Mycobacterium tuberculosis (strain CDC 1551 / Oshkosh): bkdB (P9WIS0; physiological direction left-to-right; by similarity); bkdA (P9WIS2; physiological direction left-to-right; by similarity)
- Pan troglodytes (Chimpanzee): BCKDHA (A5A6H9; physiological direction left-to-right; by similarity)
- Pseudomonas aeruginosa (strain ATCC 15692 / DSM 22644 / CIP 104116 / JCM 14847 / LMG 12228 / 1C / PRS 101 / PAO1): bkdA2 (Q9I1M1; physiological direction left-to-right; by similarity); bkdA1 (Q9I1M2; physiological direction left-to-right; by similarity)
- Pseudomonas putida (Arthrobacter siderocapsulatus): bkdA1 (P09060; physiological direction left-to-right; curator inference; PMID:8521848); bkdA2 (P09061; physiological direction left-to-right; curator inference; PMID:8521848)
- Rattus norvegicus (Rat): Bckdha (P11960; physiological direction left-to-right; by similarity); Bckdhb (P35738; physiological direction left-to-right; by similarity)
- Thermochaetoides thermophila (strain DSM 1495 / CBS 144.50 / DAOM 24625 / IMI 039719) (Chaetomium thermophilum): CTHT_0041430 (P9WF02; physiological direction left-to-right; by similarity)
- Thermus thermophilus (strain ATCC 27634 / DSM 579 / HB8): TTHA0230 (Q5SLR3; physiological direction left-to-right; by similarity); TTHA0229 (Q5SLR4; physiological direction left-to-right; by similarity)
- Thermus thermophilus (strain ATCC BAA-163 / DSM 7039 / HB27): TT_C1757 (Q72GU1; physiological direction left-to-right; by similarity); TT_C1756 (Q72GU2; physiological direction left-to-right; by similarity)

Literature: PMID:5689906, PMID:5656388, PMID:10966480, PMID:447664

Enzyme classification: EC 1.2.4.4, 3-methyl-2-oxobutanoate dehydrogenase (2-methylpropanoyl-transferring)
Gene Ontology function: GO:0003863 branched-chain 2-oxo acid dehydrogenase activity
Cross-references: MetaCyc 1.2.4.4-RXN; KEGG R01701
Rhea entry RHEA:13457.
